ASI1 (SGD:S000004725)
GO-CAM causal activity model. Organism: Saccharomyces cerevisiae S288C.

Annotated activities:
- ASI1 acts in cellular response to amino acid stimulus [PMID 17085444]
- ASI1 acts in ubiquitin-dependent protein catabolic process (input ERG11) [PMID 25236469]
- ASI1 acts in ubiquitin-dependent protein catabolic process [PMID 11454748]
- ASI1 acts in proteasome-mediated ubiquitin-dependent protein catabolic process (input STP1) [PMID 25253722]
- ASI1 has ubiquitin-protein transferase activity [PMID 25236469]
- ASI1 has zinc ion binding [PMID 30358795]
Other statements:
- ASI1 (located in nuclear inner membrane) [PMID 16735580]
- ASI1 (located in nuclear periphery) [PMID 26928762]
- ASI1 (part of Asi complex) [PMID 25236469]